HTH-type transcriptional regulator RpiR (rpiR, b4089, UniProt P0ACS7)

Organism: Escherichia coli K-12 MG1655
General function: transcription, DNA-templated
Specific function: Regulatory protein involved in rpiB gene repression. Also involved in als operon repression.

Gene Ontology:
Function: carbohydrate binding; carbohydrate metabolic process; DNA binding; negative regulation of transcription, DNA-templated; sequence-specific DNA binding transcription factor activity; transcription, DNA-templated